MNXR194755: oxoglutarate dehydrogenase (succinyl-transferring)

Reaction: 2-oxoglutarate (MNXM1368744) + 2,6-dichloroindophenol (MNXM4271) = CO2 (MNXM13) + succinate semialdehyde (MNXM172) + Reduced 2,6-Dichlorophenolindophenol (MNXM3706)
Not balanced or not checked.
Compounds:
- 2-oxoglutarate (MNXM1368744; chebi:16810), C5H4O5, charge -2, SMILES O=C([O-])CCC(=O)C(=O)[O-]
- 2,6-dichloroindophenol (MNXM4271; chebi:945), C12H7Cl2NO2, charge 0, SMILES O=C1C(Cl)=CC(=NC2=CC=C(O)C=C2)C=C1Cl
- CO2 (MNXM13; chebi:16526), CO2, charge 0, SMILES O=C=O
- succinate semialdehyde (MNXM172; chebi:57706), C4H5O3, charge -1, SMILES O=CCCC(=O)[O-]
- Reduced 2,6-Dichlorophenolindophenol (MNXM3706; chebi:179421), C12H9Cl2NO2, charge 0, SMILES OC1=CC=C(NC2=CC(Cl)=C(O)C(Cl)=C2)C=C1
EC numbers: 1.2.4.2 (oxoglutarate dehydrogenase (succinyl-transferring))

The same reaction in each source database:
- SABIO-RK 15290: 2-Oxoglutarate + 2,6-Dichloroindophenol = CO2 + Succinate semialdehyde + Reduced 2,6-dichlorophenolindophenol
